Ortholog: tRNA (cytidine56-2'-O)-methyltransferase
KEGG ortholog K07254
Symbol: atrm56
EC: 2.1.1.206

Functional classification
  KEGG Orthology (KO) > Brite Hierarchies > Protein families: genetic information processing > Transfer RNA biogenesis
  Enzymes > 2. Transferases > 2.1  Transferring one-carbon groups > 2.1.1  Methyltransferases > 2.1.1.206  tRNA (cytidine56-2'-O)-methyltransferase
  Transfer RNA biogenesis > Prokaryotic type > tRNA modification factors > Methyltransferases

Cross-references
  COG: COG1303

References
  Renalier MH et al. The Cm56 tRNA modification in archaea is catalyzed either by a specific 2'-O-methylase, or a C/D sRNP. RNA 11:1051-63 (2005) PMID:15987815
